EC 3.2.1.172: unsaturated rhamnogalacturonyl hydrolase

Class: Hydrolases (EC 3.-.-.-) > Glycosylases (EC 3.2.-.-) > Glycosidases, i.e. enzymes hydrolyzing O- and S-glycosyl compounds (EC 3.2.1.-)
Reaction catalysed:
- 2-O-(4-deoxy-beta-L-threo-hex-4-enopyranuronosyl)-alpha-L-rhamnose + H2O = 5-dehydro-4-deoxy-D-glucuronate + L-rhamnopyranose
Rhea reactions: 2-O-(4-deoxy-beta-L-threo-hex-4-enopyranuronosyl)-alpha-L-rhamnose + H2O = 5-dehydro-4-deoxy-D-glucuronate + L-rhamnopyranose (RHEA:30927)
Comments:
- The enzyme is part of the degradation system for rhamnogalacturonan I in Bacillus subtilis strain 168.

Swiss-Prot proteins (2 in 1 organisms):
- Bacillus subtilis (strain 168): yesR (O31521), yteR (O34559)
